Reaction: L-Homocysteine + 5-Methyltetrahydropteroyltri-L-glutamate <-> L-Methionine + Tetrahydropteroyltri-L-glutamate (SABIO-RK)